2-Oxo-4-phosphonobutanoate <=> FR 900098
KEGG reaction R08882

[Equation]
2-Oxo-4-phosphonobutanoate <=> FR 900098

[Compounds]
  2-Oxo-4-phosphonobutanoate (C17941, C4H7O6P)
  FR 900098 (C17942, C5H12NO5P)

[Substrate-product pairs]
  2-Oxo-4-phosphonobutanoate / FR 900098 (RC02369)

[Pathways]
  Phosphonate and phosphinate metabolism (map00440)

[Comment]
  multi-step reaction
  incomplete reaction
